# References for The Vitamin A Receptor/Transporter (STRA6) Family (TC 2.A.90)

and Sun H. (2012). Membrane receptors and transporters involved in the function and transport of vitamin A and its derivatives. Biochim Biophys Acta. 1821(1):99-112.
Alapatt, P., F. Guo, S.M. Komanetsky, S. Wang, J. Cai, A. Sargsyan, E. Rodríguez Díaz, B.T. Bacon, P. Aryal, and T.E. Graham. (2013). Liver retinol transporter and receptor for serum retinol-binding protein (RBP4). J. Biol. Chem. 288: 1250-1265.
Breen, C.J., D.S. Martin, H. Ma, K. McQuaid, R. O''Kennedy, and J.B. Findlay. (2015). Production of functional human vitamin A transporter/RBP receptor (STRA6) for structure determination. PLoS One 10: e0122293.
Chen, Y., O.B. Clarke, J. Kim, S. Stowe, Y.K. Kim, Z. Assur, M. Cavalier, R. Godoy-Ruiz, D.C. von Alpen, C. Manzini, W.S. Blaner, J. Frank, L. Quadro, D.J. Weber, L. Shapiro, W.A. Hendrickson, and F. Mancia. (2016). Structure of the STRA6 receptor for retinol uptake. Science 353:.
Kawaguchi, R., J. Yu, J. Honda, J. Hu, J. Whitelegge, P. Ping, P. Wiita, D. Bok, and H. Sun. (2007). A membrane receptor for retinol binding protein mediates cellular uptake of vitamin A. Science 315: 820-825.
Kawaguchi, R., J. Yu, P. Wiita, M. Ter-Stepanian, and H. Sun. (2008). Mapping the membrane topology and extracellular ligand binding domains of the retinol binding protein receptor. Biochemistry 47: 5387-5395.
Kawaguchi, R., M. Zhong, M. Kassai, M. Ter-Stepanian, and H. Sun. (2015). Vitamin A Transport Mechanism of the Multitransmembrane Cell-Surface Receptor STRA6. Membranes (Basel) 5: 425-453.
Kelly, M. and J. von Lintig. (2015). STRA6: role in cellular retinol uptake and efflux. Hepatobiliary Surg Nutr 4: 229-242.
Martin Ask, N., M. Leung, R. Radhakrishnan, and G.P. Lobo. (2021). Vitamin A Transporters in Visual Function: A Mini Review on Membrane Receptors for Dietary Vitamin A Uptake, Storage, and Transport to the Eye. Nutrients 13:.
Radhakrishnan, R., M. Leung, A.K. Solanki, and G.P. Lobo. (2023). Mapping of the extracellular RBP4 ligand binding domain on the RBPR2 receptor for Vitamin A transport. Front Cell Dev Biol 11: 1105657.
Wolf, G. (2007). Identification of a membrane receptor for retinol-binding protein functioning in the cellular uptake of retinol. Nutr Rev 65: 385-388.
Xiao, Q., L. Wang, S. Supekar, T. Shen, H. Liu, F. Ye, J. Huang, H. Fan, Z. Wei, and C. Zhang. (2020). Structure of human steroid 5α-reductase 2 with the anti-androgen drug finasteride. Nat Commun 11: 5430.
Zhong, M., R. Kawaguchi, B. Costabile, Y. Tang, J. Hu, G. Cheng, M. Kassai, B. Ribalet, F. Mancia, D. Bok, and H. Sun. (2020). Regulatory mechanism for the transmembrane receptor that mediates bidirectional vitamin A transport. Proc. Natl. Acad. Sci. USA 117: 9857-9864.
Zhong, M., R. Kawaguchi, M. Ter-Stepanian, M. Kassai, and H. Sun. (2013). Vitamin a transport and the transmembrane pore in the cell-surface receptor for plasma retinol binding protein. PLoS One 8: e73838.
Zhou, C., T. Häneke, E. Rohner, J. Sohlmér, P. Kameneva, A. Artemov, I. Adameyko, and M. Sahara. (2023). STRA6 is essential for induction of vascular smooth muscle lineages in human embryonic cardiac outflow tract development. Cardiovasc Res. [Epub: Ahead of Print]